Pathway figure: Proposed mechanism for the synthesis of 1,2-dihydropyrimidines from diazatitanacyclohexadienes and aldehydes
Paper: 1,2-Dihydropyrimidine Synthesis via Titanium-Mediated Multicomponent Coupling of Alkynes, Nitriles, and Aldehydes. Rachel J. Dunscomb, et al. Chem Commun (Camb). 2025 Jun 10;61(48). PMC12151746, F5

Caption: (a) Proposed mechanism for the synthesis of 1,2-dihydropyrimidines from diazatitanacyclohexadienes and aldehydes. (b) Computed pathway for the cyclization mechanistic step (M06-2X/def2-SVP/SMD, 25 °C, toluene). All free energies are referenced to 7 = 0.0 kcal/mol
